MNXR171227: reaction in the MetaNetX namespace

Reaction: H(+) (MNXM1) + acrylate (MNXM728199) + H2O2 (MNXM732620) = acrolein (MNXM2345) + O2 (MNXM735438) + H2O (WATER)
Mass and charge balanced.
Compounds:
- H(+) (MNXM1; mnx:PROTON), H, charge 1, SMILES [H+]
- acrylate (MNXM728199; chebi:37080), C3H3O2, charge -1, SMILES C=CC(=O)[O-]
- H2O2 (MNXM732620; chebi:16240), H2O2, charge 0, SMILES [H]OO[H]
- acrolein (MNXM2345; chebi:15368), C3H4O, charge 0, SMILES C=CC=O
- O2 (MNXM735438; chebi:15379), O2, charge 0, SMILES O=O
- H2O (WATER; mnx:WATER), H2O, charge 0, SMILES [H]O[H]

The same reaction in each source database:
- Rhea 58984: acrolein + O2 + H2O = acrylate + H2O2 + H(+)
